# SPS1 (Solanesyl diphosphate synthase 1, chloroplastic, Q8S948, 1), Arabidopsis thaliana

Lipid metabolism enzyme curated in SwissLipids (SLP:000001502). Curated reactions: 2.

1. 5 isopentenyl diphosphate + all-trans-geranylgeranyl diphosphate => 5 diphosphate + all-trans-nonaprenyl diphosphate (RHEA:27595)
2. isopentenyl diphosphate + (2E,6E)-farnesyl diphosphate => diphosphate + all-trans-geranylgeranyl diphosphate (RHEA:17654)